Reaction: 4 H(+) (MNXM1) + 4 Cu(+) (MNXM734750) + O2 (MNXM735438) = 4 Cu(2+) (MNXM731166) + 2 H2O (WATER)
Mass and charge balanced.
Compounds:
- H(+) (MNXM1; mnx:PROTON), H, charge 1, SMILES [H+]
- Cu(+) (MNXM734750; chebi:49552), Cu, charge 1, SMILES [Cu+]
- O2 (MNXM735438; chebi:15379), O2, charge 0, SMILES O=O
- Cu(2+) (MNXM731166; chebi:29036), Cu, charge 2, SMILES [Cu+2]
- H2O (WATER; mnx:WATER), H2O, charge 0, SMILES [H]O[H]

The same reaction in each source database:
- BiGG: 4 Copper + 2 H2O H2O = 4 Cu+ + 4 H+ + O2 O2
- KEGG: 4 Cu+ + 4 H+ + Oxygen <=> 4 Cu2+ + 2 H2O
- MetaCyc: 4 Cu+ + 4 H+ + dioxygen => 4 Cu2+ + 2 H2O
- Rhea: 4 Cu(+) + O2 + 4 H(+) = 4 Cu(2+) + 2 H2O
- SABIO-RK: 4 Cu+ + 4 H+ + O2 = 4 Cu2+ + 2 H2O
- ModelSEED: O2 + 4 H+ + 4 Cu(I) = 2 H2O + 4 Cu2+

Names: Cuprous Oxidase (Cu+1); copper(I):oxygen oxidoreductase; RXN0-2945.c; laccase; ferroxidase; cuproxidase
EC numbers: 1.10.3.2 (laccase); 1.16.3; 1.16.3.-; 1.16.3.1 (ferroxidase); 1.16.3.4 (cuproxidase)
Source identifiers: BiGG CU1Opp, KEGG R12925, MetaCyc RXN0-2945, Rhea 30083, SABIO-RK 7055, ModelSEED rxn26035
MetaNetX MNXR96948
